ModelSEED biochemistry: compounds

alpha-D-GalNAc-(1->3)-[beta-D-GlcNAc-(1->2)]-beta-D-Man-(1->4)-beta-D-Glc-(1->3)-alpha-D-GalNAc-PP-Und (cpd47212): formula C91H149N3O32P2, charge -2, mass 1859.126; SMILES CC(=O)N[C@H]1[C@@H](O[C@H]2[C@H](O)[C@@H](CO)O[C@@H](O[C@H]3[C@H](O)[C@@H](O)[C@H](O[C@H]4[C@@H](O)[C@@H](CO)O[C@H](OP(=O)([O-])OP(=O)([O-])OC/C=C(/C)CC/C=C(/C)CC/C=C(/C)CC/C=C(/C)CC/C=C(/C)CC/C=C(/C)CC/C=C(/C)CC/C=C(/C)CC/C=C(\C)CC/C=C(\C)CCC=C(C)C)[C@@H]4NC(C)=O)O[C@@H]3CO)[C@H]2O[C@@H]2O[C@H](CO)[C@@H](O)[C@H](O)[C@H]2NC(C)=O)O[C@H](CO)[C@H](O)[C@@H]1O; InChIKey RPISQUPMDJCRLH-VUCPSBFNSA-L; synonyms N-acetyl-alpha-D-galactosaminyl-[N-acetyl-beta-D-glucosaminyl-(1->2)]-(1->3)-beta-D-mannopyranosyl-(1->4)-beta-beta-D-glucopyranosyl-(1->3)-N-acetyl-alpha-D-galactosaminyl-diphospho-ditrans,octacis-undecaprenol; MetaCyc CPD-23926; reaction: UDP-N-acetylglucosamine + alpha-D-GalNAc-(1->3)-beta-D-Man-(1->4)-beta-D-Glc-(1->3)-alpha-D-GalNAc-PP-Und <=> UDP + H+ + alpha-D-GalNAc-(1->3)-[beta-D-GlcNAc-(1->2)]-beta-D-Man-(1->4)-beta-D-Glc-(1->3)-alpha-D-GalNAc-PP-Und (rxn59615)
alpha-D-Gal-(1->3)-beta-D-Gal-(1->3)-alpha-D-GalNAc-diphospho-ditrans,octacis-undecaprenol (cpd47213): formula C75H123NO22P2, charge -2, mass 1452.738; SMILES CC(=O)N[C@H]1[C@@H](OP(=O)([O-])OP(=O)([O-])OC/C=C(/C)CC/C=C(/C)CC/C=C(/C)CC/C=C(/C)CC/C=C(/C)CC/C=C(/C)CC/C=C(/C)CC/C=C(/C)CC/C=C(\C)CC/C=C(\C)CCC=C(C)C)O[C@H](CO)[C@H](O)[C@@H]1O[C@@H]1O[C@H](CO)[C@H](O)[C@H](O[C@H]2O[C@H](CO)[C@H](O)[C@H](O)[C@H]2O)[C@H]1O; InChIKey WEOMLABQFSVBKP-AGYUAXGUSA-L; synonyms alpha-D-galactopyranosyl-(1->3)-beta-D-galactosyl-(1->3)-N-acetyl-alpha-D-galactosaminyl-diphospho-ditrans,octacis-undecaprenol; MetaCyc CPD-23897; reaction: UDP-D-galactopyranose + beta-D-Gal-(1->3)-alpha-D-GalNAc-diphospho-ditrans,octacis-undecaprenol <=> UDP + H+ + alpha-D-Gal-(1->3)-beta-D-Gal-(1->3)-alpha-D-GalNAc-diphospho-ditrans,octacis-undecaprenol (rxn58183)
5,7-dihydroxy-6-methylnaphthalene-1,4-dione (cpd47216): formula C11H8O4, charge 0, mass 204.182; SMILES Cc1c(O)cc2c(c1O)C(=O)C=CC2=O; InChIKey RGDSQYUDRQKAPW-UHFFFAOYSA-N; MetaCyc CPD-21941; reaction: Donor-H2 + salinisporamycin A <=> Acceptor + 5,7-dihydroxy-6-methylnaphthalene-1,4-dione + saliniketal A (rxn59437)
alpha-Neu5Ac-(2->3)-alpha-L-FucNAm-(1->3)-alpha-D-GlcNAc-PP-undecaprenol (cpd47217): formula C82H134N4O23P2, charge -2, mass 1605.921; SMILES CC(=[NH2+])N[C@@H]1[C@H](O[C@H]2[C@H](O)[C@@H](CO)O[C@H](OP(=O)([O-])OP(=O)([O-])OC/C=C(/C)CC/C=C(/C)CC/C=C(/C)CC/C=C(/C)CC/C=C(/C)CC/C=C(/C)CC/C=C(/C)CC/C=C(/C)CC/C=C(\C)CC/C=C(\C)CCC=C(C)C)[C@@H]2NC(C)=O)O[C@@H](C)[C@@H](O)[C@H]1O[C@]1(C(=O)[O-])C[C@H](O)[C@@H](NC(C)=O)[C@H]([C@H](O)[C@H](O)CO)O1; InChIKey NDPMJIWWWNTEDW-PFFKMTGKSA-L; synonyms N-acetyl-alpha-neuraminosyl-(2->3)-2,6-dideoxy-2-acetamidino-alpha-L-galactosyl-(1->3)-N-acetyl-alpha-D-glucosaminyl-diphospho-ditrans,octacis-undecaprenol; MetaCyc CPD-23815; reaction: CMP-N-acetylneuraminate + alpha-L-FucNAm-(1->3)-alpha-D-GlcNAc-PP-undecaprenol <=> CMP + H+ + alpha-Neu5Ac-(2->3)-alpha-L-FucNAm-(1->3)-alpha-D-GlcNAc-PP-undecaprenol (rxn60090)
(1E)-1-[3,3-bis(trifluoromethyl)-1lambda3,2-benziodaoxol-1-yl]-1,4-diphenylbut-1-en-3-yn-2-yl 4-methoxybenzoate (cpd47220): formula C33H21F6IO4, charge 0, mass 722.421; SMILES COc1ccc(C(=O)O/C(C#Cc2ccccc2)=C(\c2ccccc2)I2OC(C(F)(F)F)(C(F)(F)F)c3ccccc32)cc1; InChIKey BVBCVQJZGBTRKO-ZQHSETAFSA-N; synonyms richard A; MetaCyc CPD-21842
adenosine 5'-indole-3-propionic adenylate (cpd47223): MetaCyc CPD0-2709
epiberberine (cpd47225): formula C20H18NO4, charge 1, mass 336.366; SMILES COc1cc2c(cc1OC)-c1cc3ccc4c(c3c[n+]1CC2)OCO4; InChIKey FPJQGFLUORYYPE-UHFFFAOYSA-N; MetaCyc CPD-21762; reaction: 2 O2 + H+ + dihydroberbine => 2 H2O2 + epiberberine (rxn59063)
carolacton (cpd47230): MetaCyc CPD0-2685
beta-D-Ribf-(1->4)-beta-D-Gal-(1->4)-alpha-D-GlcNAc-(1->4)-beta-D-Gal-(1->3)-alpha-D-GlcNAc-PP-Und (cpd47231): formula C88H144N2O31P2, charge -2, mass 1788.048; SMILES CC(=O)N[C@H]1[C@@H](O[C@@H]2[C@H](O)[C@@H](O)[C@H](O[C@H]3[C@H](O)[C@@H](CO)O[C@H](OP(=O)([O-])OP(=O)([O-])OC/C=C(/C)CC/C=C(/C)CC/C=C(/C)CC/C=C(/C)CC/C=C(/C)CC/C=C(/C)CC/C=C(/C)CC/C=C(/C)CC/C=C(\C)CC/C=C(\C)CCC=C(C)C)[C@@H]3NC(C)=O)O[C@@H]2CO)O[C@H](CO)[C@@H](O[C@@H]2O[C@H](CO)[C@H](O[C@@H]3O[C@H](CO)[C@@H](O)[C@H]3O)[C@H](O)[C@H]2O)[C@@H]1O; InChIKey ZOOULQRTABCCOR-DXUJUXMISA-L; synonyms beta-D-ribofuranosyl-(1->4)-beta-D-galactopyranosyl-(1->4)-N-acetyl-alpha-D-glucosaminyl-(1->4)-beta-D-galactopyranosyl-(1->3)-N-acetyl-alpha-D-glucosaminyl-diphospho-ditrans,octacis-undecaprenol; MetaCyc CPD-23835; reaction: an NDP-D-ribose + beta-D-Gal-(1->4)-alpha-D-GlcNAc-(1->4)-beta-D-Gal-(1->3)-alpha-D-GlcNAc-PP-undecaprenol <=> Nucleoside-Diphosphates + beta-D-Ribf-(1->4)-beta-D-Gal-(1->4)-alpha-D-GlcNAc-(1->4)-beta-D-Gal-(1->3)-alpha-D-GlcNAc-PP-Und (rxn57723)
beta-D-Man-(1->4)-alpha-D-Glc-(1->3)-alpha-L- QuiNAc-(1->3)-alpha-D-GlcNAc-PP-Und (cpd47233): formula C83H136N2O26P2, charge -2, mass 1639.932; SMILES CC(=O)N[C@@H]1[C@@H](O[C@H]2[C@H](O)[C@@H](CO)O[C@H](OP(=O)([O-])OP(=O)([O-])OC/C=C(/C)CC/C=C(/C)CC/C=C(/C)CC/C=C(/C)CC/C=C(/C)CC/C=C(/C)CC/C=C(/C)CC/C=C(/C)CC/C=C(\C)CC/C=C(\C)CCC=C(C)C)[C@@H]2NC(C)=O)O[C@@H](C)[C@H](O)[C@H]1O[C@H]1O[C@H](CO)[C@@H](O[C@@H]2O[C@H](CO)[C@@H](O)[C@H](O)[C@@H]2O)[C@H](O)[C@H]1O; InChIKey DYVQKNSXUHPFKD-SSEZNKSRSA-L; synonyms beta-D-mannopyranosyl-(1->4)-alpha-D-glucopyranosyl-(1->3)-alpha-N-acetyl-L-quinovosamiyl-(1->3)-N-acetyl-alpha-D-glucosaminyl-diphospho-ditrans,octacis-undecaprenol; MetaCyc CPD-23786
(3S,4S)-4-amino-3-hydroxyhexadec-15-enoate (cpd47234): formula C16H31NO3, charge 0, mass 285.426; SMILES C=CCCCCCCCCCC[C@H]([NH3+])[C@@H](O)CC(=O)[O-]; InChIKey RBJSXXZNFQWYBV-GJZGRUSLSA-N; MetaCyc CPD-25984
D-glycero-D-altro-heptose 7-phosphate (cpd47244): formula C7H13O10P, charge -2, mass 288.147; SMILES O=P([O-])([O-])OC[C@@H](O)[C@H]1OC(O)[C@@H](O)[C@H](O)[C@@H]1O; InChIKey SDADNVAZGVDAIM-ARESDKQHSA-L; MetaCyc CPD-25601
alpha-8eLeg5RHb7Ac-(2->3)-alpha-L-FucNAm-(1->3)-alpha-D-GlcNAc-PP-undecaprenol (cpd47249): formula C87H143N5O23P2, charge -2, mass 1689.054; SMILES CC(=[NH2+])N[C@@H]1[C@H](O[C@H]2[C@H](O)[C@@H](CO)O[C@H](OP(=O)([O-])OP(=O)([O-])OC/C=C(/C)CC/C=C(/C)CC/C=C(/C)CC/C=C(/C)CC/C=C(/C)CC/C=C(/C)CC/C=C(/C)CC/C=C(/C)CC/C=C(\C)CC/C=C(\C)CCC=C(C)C)[C@@H]2NC(C)=O)O[C@@H](C)[C@@H](O)[C@H]1O[C@@]1(C(=O)[O-])C[C@@H](O)[C@H](NC(=O)C[C@@H](C)O)C(CC(NC(C)=O)C(C)O)O1; InChIKey WFPZAIVNFKAYKA-HLCNVQFXSA-L; synonyms alpha-7-acetamido-3,5,7,9-tetradeoxy-5[(R)-3-hydroxybutanoylamino]-L-glycero-D-galacto-non-2-ulosonyl-(2->3)-2,6-dideoxy-2-acetamidino-alpha-L-galactosyl-(1->3)-N-acetyl-alpha-D-glucosaminyl-diphospho-ditrans,octacis-undecaprenol; MetaCyc CPD-23863; reaction: CMP-beta-7-acetamido-3,5,7,9-tetradeoxy-5[(R)-3-hydroxybutanoylamino]-L-glycero-D-galacto-non-2-ulosonate + alpha-L-FucNAm-(1->3)-alpha-D-GlcNAc-PP-undecaprenol <=> CMP + H+ + alpha-8eLeg5RHb7Ac-(2->3)-alpha-L-FucNAm-(1->3)-alpha-D-GlcNAc-PP-undecaprenol (rxn59784)
alpha-D-Glc-(1->4)-[beta-D-GlcNAc-(1->3)]-beta-D-Gal-(1->3)-alpha-D-GalNAc-(1->3)-alpha-D-GlcNAc-PP-undecaprenol (cpd47250): formula C91H149N3O32P2, charge -2, mass 1859.126; SMILES CC(=O)N[C@H]1[C@H](O[C@@H]2[C@@H](O)[C@H](O[C@H]3[C@@H](O)[C@@H](CO)O[C@H](O[C@H]4[C@H](O)[C@@H](CO)O[C@@H](OP(=O)([O-])OP(=O)([O-])OC/C=C(/C)CC/C=C(/C)CC/C=C(/C)CC/C=C(/C)CC/C=C(/C)CC/C=C(/C)CC/C=C(/C)CC/C=C(/C)CC/C=C(/C)CC/C=C(/C)CCC=C(C)C)[C@@H]4NC(C)=O)[C@@H]3NC(C)=O)O[C@H](CO)[C@@H]2O[C@H]2O[C@H](CO)[C@@H](O)[C@H](O)[C@H]2O)O[C@H](CO)[C@@H](O)[C@@H]1O; InChIKey OMXXRMOWKCKDHY-FZPZGDPQSA-L; synonyms alpha-D-glucopyranosyl-(1->4)-[N-acetyl-beta-D-glucosaminyl-(1->3)]-beta-D-galactopyranosyl-(1->3)-N-acetyl-alpha-D-galactosaminyl-(1->3)-N-acetyl-alpha-D-glucosaminyl-diphospho-ditrans,octacis-undecaprenol; MetaCyc CPD-23831; reaction: UDP-glucose + beta-D-GlcNAc-(1->3)-beta-D-Gal-(1->3)-alpha-D-GalNAc-(1->3)-alpha-D-GlcNAc-PP-undecaprenol <=> UDP + H+ + alpha-D-Glc-(1->4)-[beta-D-GlcNAc-(1->3)]-beta-D-Gal-(1->3)-alpha-D-GalNAc-(1->3)-alpha-D-GlcNAc-PP-undecaprenol (rxn58235)
2-aminopentane (cpd47251): formula C5H14N, charge 1, mass 88.172; SMILES CCCC(C)[NH3+]; InChIKey IGEIPFLJVCPEKU-UHFFFAOYSA-O; synonyms 2-pentanamine; 2-pentylamine; pentan-2-amine; MetaCyc CPD-25458
1,2,3-pentanetriol (cpd47255): formula C5H12O3, charge 0, mass 120.148; SMILES CCC(O)C(O)CO; InChIKey AALKGALVYCZETF-UHFFFAOYSA-N; synonyms 1,2,3-trihydroxypentane; MetaCyc CPD-25337
oxantel (cpd47261): formula C13H17N2O, charge 1, mass 216.282; SMILES CN1CCC[NH+]=C1/C=C/c1cccc(O)c1; InChIKey VRYKTHBAWRESFI-VOTSOKGWSA-O; MetaCyc CPD-24860
beta-D-Man-(1->2)-alpha-D-Man-(1->2)-[alpha-D-Glc-(1->3)]-alpha-D-Man-(1->2)-beta-D-Man-(1->3)-alpha-D-GlcNAc-PP-undecaprenol (cpd47264): formula C93H153NO37P2, charge -2, mass 1939.164; SMILES CC(=O)N[C@H]1[C@@H](OP(=O)([O-])OP(=O)([O-])OC/C=C(/C)CC/C=C(/C)CC/C=C(/C)CC/C=C(/C)CC/C=C(/C)CC/C=C(/C)CC/C=C(/C)CC/C=C(/C)CC/C=C(\C)CC/C=C(\C)CCC=C(C)C)O[C@H](CO)[C@@H](O)[C@@H]1O[C@@H]1O[C@H](CO)[C@@H](O)[C@H](O)[C@@H]1O[C@H]1O[C@H](CO)[C@@H](O)[C@H](O[C@H]2O[C@H](CO)[C@@H](O)[C@H](O)[C@H]2O)[C@@H]1O[C@H]1O[C@H](CO)[C@@H](O)[C@H](O)[C@@H]1O[C@@H]1O[C@H](CO)[C@@H](O)[C@H](O)[C@@H]1O; InChIKey YKZPIOSDHUYDSR-HLEQYFDESA-L; synonyms beta-D-mannopyranosyl-(1->2)-alpha-D-mannopyranosyl-(1->2)-[alpha-D-glucopyranosyl-(1->3)]-alpha-D-mannopyranosyl-(1->2)-beta-D-mannopyranosyl-(1->3)-N-acetyl-alpha-D-glucosaminyl-diphospho-ditrans,octacis-undecaprenol; MetaCyc CPD-24024; reaction: UDP-glucose + beta-D-Man-(1->2)-alpha-D-Man-(1->2)-alpha-D-Man-(1->2)-beta-D-Man-(1->3)-GlcNAc-PP-undecaprenol <=> UDP + H+ + beta-D-Man-(1->2)-alpha-D-Man-(1->2)-[alpha-D-Glc-(1->3)]-alpha-D-Man-(1->2)-beta-D-Man-(1->3)-alpha-D-GlcNAc-PP-undecaprenol (rxn57541)
alpha-D-Fuc3NAc-(1->4)-beta-D-Gal-(1->4)-alpha-D-Glc-(1->4)-alpha-D-GalNAc-(1->3)-alpha-D-GalNAc-PP-Und (cpd47265): formula C91H149N3O31P2, charge -2, mass 1843.127; SMILES CC(=O)N[C@H]1[C@@H](O)[C@@H](C)O[C@H](O[C@@H]2[C@H](O)[C@@H](O)[C@H](O[C@H]3[C@H](O)[C@@H](O)[C@@H](O[C@@H]4[C@H](O)[C@@H](NC(C)=O)[C@@H](O[C@H]5[C@@H](O)[C@@H](CO)O[C@H](OP(=O)([O-])OP(=O)([O-])OC/C=C(/C)CC/C=C(/C)CC/C=C(/C)CC/C=C(/C)CC/C=C(/C)CC/C=C(/C)CC/C=C(/C)CC/C=C(/C)CC/C=C(\C)CC/C=C(\C)CCC=C(C)C)[C@@H]5NC(C)=O)O[C@@H]4CO)O[C@@H]3CO)O[C@@H]2CO)[C@@H]1O; InChIKey BHWLQURQQJXLGB-CHDFRWRYSA-L; synonyms 3-acetamido-3-deoxy-alpha-D-fucopyranosyl-(1->4)-beta-D-galactopyranosyl-(1->4)-alpha-D-glucopyranosyl-(1->4)-N-acetyl-alpha-D-galactosaminyl-(1->3)-N-acetyl-alpha-D-galactosaminyldiphospho-ditrans,octacis-undecaprenol; MetaCyc CPD-23935; reaction: dTDP-3-acetamido-3,6-dideoxy-alpha-D-galactopyranose + beta-D-Gal-(1->4)-alpha-D-Glc-(1->4)-alpha-D-GalNAc-(1->3)-alpha-D-GalNAc-PP-Und <=> H+ + dTDP + alpha-D-Fuc3NAc-(1->4)-beta-D-Gal-(1->4)-alpha-D-Glc-(1->4)-alpha-D-GalNAc-(1->3)-alpha-D-GalNAc-PP-Und (rxn60062)
(2Z)-2-(hydroxyimino)-N,N-dimethyl-2-(methylsulfanyl)acetamide (cpd47267): formula C5H10N2O2S, charge 0, mass 162.206; SMILES CS/C(=N\O)C(=O)N(C)C; InChIKey KIDWGGCIROEJJW-XQRVVYSFSA-N; MetaCyc CPD-24547; reaction: H2O + H+ + Oxamyl => CO2 + Methanamine + (2Z)-2-(hydroxyimino)-N,N-dimethyl-2-(methylsulfanyl)acetamide (rxn58545)